EC 6.4.1.4, methylcrotonoyl-CoA carboxylase (SABIO-RK enzyme)
Other names: 3-methylcrotonoyl-CoA:carbon-dioxide ligase (ADP-forming); methylcrotonyl coenzyme A carboxylase; beta-methylcrotonyl coenzyme A carboxylase; beta-methylcrotonyl CoA carboxylase; methylcrotonyl-CoA carboxylase
Class: Ligases > Forming carbon-carbon bonds > Forming carbon-carbon bonds

Reactions measured:
- ATP + Hydrogencarbonate + 3-Methylcrotonyl-CoA <-> ADP + Phosphate + trans-3-Methylglutaconyl-CoA
- ATP + Hydrogencarbonate + Crotonoyl-CoA <-> ADP + Phosphate + Glutaconyl-1-CoA